A drug

[Properties]
- Component: Magnolia bark, Ginger, Pinellia tuber, Ginseng, Glycyrrhiza

[Efficacy]
- Anti-emetic, Stomachic

This drug is Kobokushokyohangeninjinkanzoto.
KEGG drug D09102

[Classification]
- Risk category of Japanese OTC drugs > Second-class OTC drugs > TCM formulas > Kobokushokyohangeninjinkanzoto
- Traditional Chinese Medicine in Japan > Formulas > Formulas for stomach > Antidiarrheal and antiemetic formulas
- Traditional Chinese Medicine in Japan > Formulas > Formulas for stomach > Formulas for abdominal distension treatment
- Traditional Chinese Medicine in Japan > Formulas > Formulas for dampness > Formulas for resolving dampness

[Cross-references]
- PubChem: 96025782
